juvenile hormone III biosynthesis I

Organisms with evidence: Cyperus iria
Source: PlantCyc 17.0

Identifier: PWY-6575
Pathway class: juvenile hormone III biosynthesis
Linked pathways: (2E,6E)-farnesyl pyrophosphate -> trans, trans-farnesyl pyrophosphate biosynthesis
Expected taxonomic range: Diptera; Orthoptera; Dictyoptera; Cyperus
References: PMID 11598232, 7285919, 1160503, 18000875, 15024118, 15355237, 14599502, 12728004, 10876134, 16165084

Summary:
General Background Juvenile hormones, a group of sesquiterpenoids, regulate several processes including embryonic development, metamorphosis, and reproduction in many insect species. Juvenile hormone III (JH III) is the most widespread juvenile hormone in insects [PMID 15355237]. One of the main roles of JH III is preventing metamorphosis by modulating ecdysone action. When JH III is present, ecdysone causes insect to repeat the most recent stage, and ecdysone must act in the absence of JH in order for metamorphosis to be initiated. JH III is synthesized and released from the corpora allata (CA), a pair of small endocrine glands with nervous connections to the brain [PMID 14599502]. The late stages of JH III biosynthesis start with (2E,6E)-farnesyl diphosphate, which is produced via the mevalonate pathway. (2E,6E)-farnesyl diphosphate is hydrolyzed by a pyrophosphatase to (2E,6E)-farnesal, then oxidized successively to (2E,6E)-farnesal and (2-trans-6-trans)-farnesoate by an alcohol dehydrogenase and an aldehyde dehydrogenase, respectively. The last two steps diverge depending on the insect order. In Orthoptera, Dictyoptera and mosquitoes (2-trans-6-trans)-farnesoate is methylated by a SAM-dependent methyltransferase to form (2E,6E)-farnesyl methyl ester, which is converted by a P450 monooxygenase to the epoxide form juvenile hormone III [PMID 12728004] (see juvenile hormone III biosynthesis I). In Lepidoptera, on the other hand, methylation follows epoxidation (see juvenile hormone III biosynthesis II). Enzymes catalyzing all steps in the pathway have been cloned or characterized in insects, crustaceans or plants, including farnesyl phoshatase, farnesol and farnesal dehydrogenases and oxidases, carboxy methyltransferases, and a cytochrome P450 epoxidase [PMID 6366103, 19940247, 16165084, 1160503]. Nevertheless, much remains to be learned concerning the enzymatic activities and modes of regulation associated with this pathway in various species. This Pathway in Plants JH III has also been identified in a few plant species, including the sedge Cyperus iria [PMID 11598232] and Lettowianthus stellatus [PMID 10820832]. The exact role of JH III in plants remains under investigation. Early studies suggested that it might act as a deterrent to insect herbivory, bolstered by the finding that insects that come in contact with Cyperus iria have disrupted development. However, later experiments suggested that JH III might act as an allelopathic chemical to supress the development of competing plants. Given the fact that Cyperus iria is an invasive weed that can cause serious losses for rice and other crops, developing a better understanding of JH III biosynthesis in this species may help to explain its competitive advantage and point to a way to reduce its spread [PMID 11598232]. (2E,6E)-farnesyl methyl ester, the compound immediately upstream of JH III in this biosynthetic pathway, has also been identified in several plant species (see ref in [PMID 11598232]) as well as in crustaceans [PMID 10876134], where it plays a role in regulating development. An enzyme catalyzing the formation of (2E,6E)-farnesyl methyl ester, FAMT has been identified in Arabidopsis thaliana col. Transcript levels for this enzyme are up-regulated by a fungal elicitor, as well as jasmonic acid and salicylic acid treatment, suggesting a possible involvement in plant defense [PMID 16165084]. Though (2E,6E)-farnesyl methyl ester has not been detected in Arabidopsis in vivo, it has been observed in other plants where the biological importance of it and other JH III precursors remains to be determined [PMID 11598232, 16165084].

Steps:
1. (2E,6E)-farnesyl pyrophosphate + H2O => H+ + (2E,6E)-farnesyl phosphate + phosphate (EC 3.6.1.68; RXN-11776)
   no enzyme is linked to this step in the database
2. (2E,6E)-farnesyl phosphate + H2O => (2E,6E)-farnesol + phosphate (EC 3.1.3; RXN-11777)
   no enzyme is linked to this step in the database
3. (2E,6E)-farnesol + NADP+ <=> (2E,6E)-farnesal + NADPH + H+ (EC 1.1.1.216; FARNESOL-DEHYDROGENASE-RXN)
   enzyme: farnesol dehydrogenase [Ipomoea batatas], gene not recorded; evidence: PMID 19940247. Note: Farnesol dehydrogenase was identified in sweet potato (Ipomoea batatas) root tissue infected with black rot fungus (Ceratocystis fimbriata). Based on permeation chromatography, the enzyme is hypothesized to form a homodimer. A partially purified enzyme acts in an NADPH-dependent manner using 2-trans,-6-trans-farnesol as its preferred substrate. It has reduced activity with 2-cis,6-trans-farnesol (~83%), geraniol (58%), citonerol (38%), nerol (36%), and decanol (10%). Enzyme activity can be completely inhibited by N-ethylmaleimide, CuCl2, and ZnCl2and inhibited by 49% by EDTA, indicating that some metals that are chelatd by this compound may be participating in the reactions. In the absence of black rot fungus infection or wounding, low levels of farnseol dehydrogenase activity can be detected in sweet potato tissue. But, the level of activity increases over two days following infection and over one day following wounding. This enzymatic activity is expected to be upstream of the production of several furano-sesquiterpenoids produced in sweet potato based on radioactive tracer studies such as ipomeamarone. Interestingly, although the level of furano-sesquiterpenoids increases in response to fungal infection, it remains unchanged following wounding despite an increase in farnesol dehydrogenase activity. Although the farnesol dehydrogenase has not been cloned in sweet potato, a gene encoding a comparable enzyme from the mosquito Aedes aegypti has been identified.
4. (2E,6E)-farnesal + NAD+ + H2O => (2E,6E)-farnesoate + NADH + 2 H+ (EC 1.2.1.94; RXN-11619)
   no enzyme is linked to this step in the database
5. S-adenosyl-L-methionine + (2E,6E)-farnesoate => methyl (2E,6E)-farnesoate + S-adenosyl-L-homocysteine (EC 2.1.1.325; RXN-11587)
   enzyme: farnesoic acid carboxyl methyltransferase [Arabidopsis thaliana], encoded by AT3G44860; evidence: PMID 16165084. Note: The farnesoic acid carboxyl methyltransferase (FAMT) identified in Arabidopsis thaliana is a member of the plant family of SABBATH methyltransferases. In vitro characterization of this enzyme shows that it can methylate a number of structurally related compounds, but that (2E,6E)-farnesoate is its preferred substrate. Atlhough E,E-methyl farnesoate has not been detected in Arabidopsis in in vivo, it has been observed in other plants where the biological importance of it and related compounds remains to be determined [PMID 11598232, 16165084]. However, the up-regulation of FAMT transcript levels by a fungal elicitor, as well as treatments with jasmonic acid and salicylic acid, suggest a possible involvement for E,E-methyl farnesoate or structurally similar compounds in plant defense.
6. methyl (2E,6E)-farnesoate + dioxygen + a reduced [NADPH-hemoprotein reductase] => juvenile hormone III + an oxidized [NADPH-hemoprotein reductase] + H2O (EC 1.14.14.127; RXN-11621)
   no enzyme is linked to this step in the database

Genes (1): AT3G44860
